Pathway figure: Proviral IAV regulation of LTCC (Cav1
Paper: Novel Mechanism of the L‐Type Voltage‐Gated Channels/Calpains Axis in Influenza A Virus‐Induced Autophagosome Activity. Hannah Murphy, et al. J Med Virol. 2025 Oct 04;97(10). PMC12495535, F1

Caption: Proposed mechanism of proviral IAV regulation of LTCC (Cav1.3)/calpain 2/LC3A signaling pathway. In healthy cells (left), Cav1.3 induces Ca2+ influx, activating calpain 2, which cleaves LC3A and maintains normal levels of autophagosomes. However, in IAV‐infected cells (right), Cav1.3 is suppressed, which decreases the Ca2+ influx, leading to calpain 2 being inactivated. LC3A is therefore being left uncleaved, and autophagosome accumulation occurs concurrently with IAV blocking the fusion of autophagosomes and lysosomes into autolysosomes. Accumulation of autophagosomes promotes IAV viral replication in human lung adenocarcinoma A549 cells. Modified figure from Tian et al., 2025 [7], which is made using BioRender
